Organism: Thermococcus kodakarensis (strain ATCC BAA-918 / JCM 12380 / KOD1) (Pyrococcus kodakaraensis (strain KOD1))

Member: Thiamine thiazole synthase, gene thi4 (TK0434), UniProt Q5JD25, EC 2.4.2.59
  hydrogen sulfide + glycine + NAD(+) = ADP-5-ethyl-4-methylthiazole-2-carboxylate + nicotinamide + 3 H2O + H(+) [RHEA:55704]
  Cofactors: Fe(2+)
  Function: Involved in the biosynthesis of the thiazole moiety of thiamine. Catalyzes the conversion of NAD and glycine to adenosine diphosphate 5-(2-hydroxyethyl)-4-methylthiazole-2-carboxylate (ADT), an adenylated thiazole intermediate, using free sulfide as a source of sulfur.
  Evidence for the pathway: by sequence model
Member: Phosphomethylpyrimidine synthase, gene thiC (TK0433), UniProt Q5JD26, EC 4.1.99.17
  5-amino-1-(5-phospho-beta-D-ribosyl)imidazole + S-adenosyl-L-methionine = 4-amino-2-methyl-5-(phosphooxymethyl)pyrimidine + CO + 5'-deoxyadenosine + formate + L-methionine + 3 H(+) [RHEA:24840]
  Cofactors: [4Fe-4S] cluster
  Function: Catalyzes the synthesis of the hydroxymethylpyrimidine phosphate (HMP-P) moiety of thiamine from aminoimidazole ribotide (AIR) in a radical S-adenosyl-L-methionine (SAM)-dependent reaction.
  Evidence for the pathway: by sequence model
Member: Probable tRNA sulfurtransferase, gene thiI (TK0368), UniProt Q5JCY1, EC 2.8.1.4
  [ThiI sulfur-carrier protein]-S-sulfanyl-L-cysteine + a uridine in tRNA + 2 reduced [2Fe-2S]-[ferredoxin] + ATP + H(+) = [ThiI sulfur-carrier protein]-L-cysteine + a 4-thiouridine in tRNA + 2 oxidized [2Fe-2S]-[ferredoxin] + AMP + diphosphate [RHEA:24176]
  [ThiS sulfur-carrier protein]-C-terminal Gly-Gly-AMP + S-sulfanyl-L-cysteinyl-[cysteine desulfurase] + AH2 = [ThiS sulfur-carrier protein]-C-terminal-Gly-aminoethanethioate + L-cysteinyl-[cysteine desulfurase] + A + AMP + 2 H(+) [RHEA:43340]
  Location: Cytoplasm
  Evidence for the pathway: by sequence model

Pathway: thiamine diphosphate biosynthesis (cofactor biosynthesis) in Thermococcus kodakarensis (strain ATCC BAA-918 / JCM 12380 / KOD1) (Pyrococcus kodakaraensis (strain KOD1)).
